Regulation of 1-phosphatidyl-1D-myo-inositol 4,5-bisphosphate biosynthetic process. (Human)
Organism: Homo sapiens
Type: Gene Ontology causal activity model
Gene products: DGKH, PI4KA, PIP5K1A, PITPNM1, PITPNM2, PLCH2

Activities:
1. phosphatidylinositol transfer activity, enabled by PITPNM1 [direct assay: PMID 25887399]
   1-phosphatidyl-1D-myo-inositol(1-) (located in endoplasmic reticulum membrane) => 1-phosphatidyl-1D-myo-inositol(1-) (located in plasma membrane) [PMID 25887399]
   occurs in: endoplasmic reticulum-plasma membrane contact site [PMID 25887399]
   part of: positive regulation of 1-phosphatidyl-1D-myo-inositol 4,5-bisphosphate biosynthetic process [PMID 25887399]
   small-molecule activator (+): 1,2-diacyl-sn-glycerol 3-phosphate(2-)
2. phosphatidylinositol transfer activity, enabled by PITPNM2 [direct assay: PMID 25887399]
   1-phosphatidyl-1D-myo-inositol(1-) (located in endoplasmic reticulum membrane) => 1-phosphatidyl-1D-myo-inositol(1-) (located in plasma membrane) [PMID 25887399]
   occurs in: endoplasmic reticulum-plasma membrane contact site [PMID 25887399]
   part of: positive regulation of 1-phosphatidyl-1D-myo-inositol 4,5-bisphosphate biosynthetic process [PMID 25887399]
   small-molecule activator (+): 1,2-diacyl-sn-glycerol 3-phosphate(2-)
3. 1-phosphatidylinositol 4-kinase activity, enabled by PI4KA [direct assay: PMID 23229899]
   1-phosphatidyl-1D-myo-inositol(1-) (located in plasma membrane) => 1-phosphatidyl-1D-myo-inositol 4-phosphate(3-) [PMID 23229899]
   occurs in: plasma membrane [PMID 23229899]
   part of: phosphatidylinositol phosphate biosynthetic process [PMID 23229899]
4. 1-phosphatidylinositol-4-phosphate 5-kinase activity, enabled by PIP5K1A [direct assay: PMID 21477596]
   1-phosphatidyl-1D-myo-inositol 4-phosphate(3-) => 1-phosphatidyl-1D-myo-inositol 4,5-bisphosphate(5-) [PMID 21477596]
   occurs in: plasma membrane [PMID 19158393]
   part of: phosphatidylinositol phosphate biosynthetic process [GO_REF:0000033]
5. phosphatidylinositol-4,5-bisphosphate phospholipase C activity, enabled by PLCH2 [direct assay: PMID 18361507]
   1-phosphatidyl-1D-myo-inositol 4,5-bisphosphate(5-) => 1,2-diacyl-sn-glycerol [PMID 18361507]
   occurs in: plasma membrane [GO_REF:0000024]
   part of: phosphatidylinositol metabolic process (part of positive regulation of 1-phosphatidyl-1D-myo-inositol 4,5-bisphosphate biosynthetic process) [PMID 25887399]
6. ATP-dependent diacylglycerol kinase activity, enabled by DGKH [direct assay: PMID 12810723]
   1,2-diacyl-sn-glycerol => 1,2-diacyl-sn-glycerol 3-phosphate(2-) [PMID 12810723]
   occurs in: plasma membrane [GO_REF:0000024]
   part of: diacylglycerol metabolic process (part of positive regulation of 1-phosphatidyl-1D-myo-inositol 4,5-bisphosphate biosynthetic process) [PMID 25887399]